NANOGP8
Organism: Homo sapiens
Identifier: Q6NSW7
Protein name: Homeobox protein NANOGP8

Regulation collected from pathway and interaction resources:
1. FOXP3 (Forkhead box protein P3) regulates transcription of NANOGP8 [HTRIdb; PMID 20554955]
2. Binding partners, no direction known: POU5F1 [KEGG]; SLC22A3 [KEGG]; SOX2 [KEGG]; TBX3 [KEGG]

Intercellular roles and location: intracellular